Organism: Arabidopsis thaliana
Source: PlantGSEA

Genes (16):
- AGL78 (AGAMOUS-like 78)
- AGL89 (AGAMOUS-like 89)
- AGL43 (AGAMOUS-like 43)
- AGL52 (AGAMOUS-like 52)
- AGL54 (AGAMOUS-like 54)
- AGL77 (AGAMOUS-like 77)
- AGL81 (AGAMOUS-like 81)
- AGL98 (AGAMOUS-like 98)
- AGL50 (AGAMOUS-like 50)
- AGL76 (AGAMOUS-like 76)
- AGL103 (AGAMOUS-like 103)
- AGL75 (AGAMOUS-like 75)
- AGL53 (AGAMOUS-like 53)
- AGL101 (AGAMOUS-like 101)
- AGL93 (AGAMOUS-like 93)
- AGL49 (AGAMOUS-like 49)

Gene set: MADS_LIKE_GENE_FAMILY
MADS like gene family
Collection: other
